SRB4 (SGD:S000000824)
Organism: Saccharomyces cerevisiae S288C
Type: Gene Ontology causal activity model

Annotated activities:
- SRB4 has DNA-binding transcription factor binding [direct assay: PMID 9660972]
- SRB4 has RNA polymerase II core promoter sequence-specific DNA binding; input ZPR1; part of cellular response to heat [direct assay: PMID 23447536]
- SRB4 has RNA polymerase II core promoter sequence-specific DNA binding; input SSA4; part of cellular response to heat [direct assay: PMID 23447536]
- SRB4 has RNA polymerase II core promoter sequence-specific DNA binding; input HSP104; part of cellular response to heat [direct assay: PMID 23447536]
- SRB4 has RNA polymerase II core promoter sequence-specific DNA binding; input HSP82; part of cellular response to heat [direct assay: PMID 23447536]
- SRB4 acts in positive regulation of transcription by RNA polymerase II [direct assay: PMID 8187178]
- SRB4 acts in transcription initiation at RNA polymerase II promoter [mutant phenotype: PMID 16263706]
- SRB4 has transcription coactivator activity; input RPB3 [physical interaction: PMID 21415355]
- SRB4 has transcription coactivator activity [mutant phenotype: PMID 19805365]
Other statements:
- SRB4 (part of core mediator complex) [direct assay: PMID 9891034]